APC;SLC;SLC7
Organism: Homo sapiens
Source: Surfaceome, subclasses

Members (9):
SLC7A1, SLC7A10, SLC7A14, SLC7A2, SLC7A3, SLC7A4, SLC7A5, SLC7A6, SLC7A9